A compound

Properties
* Formula: C11H13N4
* Exact mass: 201.1140
* Mol weight: 201.25

Reactions
* Thiamine + Pyridine <=> this compound + 5-(2-Hydroxyethyl)-4-methylthiazole (R02863, EC 2.5.1.2)

The compound described above: Heteropyrithiamine
KEGG compound C02691
Also called: 1-[(4-Amino-2-methylpyrimidin-5-yl)methyl]pyridinium

Cross-references
* PubChem: 5659
* ChEBI: 11222
* NIKKAJI: J2.739.420E
